EC 1.1.1.287: D-arabinitol dehydrogenase (NADP+) (BRENDA)
Synonyms: ARD1p, ArDH, D-arabitol dehydrogenase, D-arabitol dehydrogenase 1, More, NADP(+)-dependent D-arabitol dehydrogenase
BRENDA pathways: degradation of sugar alcohols
KEGG pathways: Fructose and mannose metabolism; Glycerolipid metabolism; Pentose and glucuronate interconversions
MetaCyc pathways: D-arabinitol degradation I; cytidine-5'-diphosphate-glycerol biosynthesis; glycerol degradation II; glycerol degradation V; ribitol degradation I

Protein:
- ARD1 (Q4R0J7) (cultivated on artificial surfaces in in vitro infection structures); Uromyces viciae-fabae [Link 2005]
- dalD (Q58LW6); Gluconobacter oxydans, Gluconobacter oxydans CGMCC 1.110 [Cheng 2005]
- Q308C1; Gluconobacter oxydans [Cheng 2009]

Natural substrates and products:
- the enzyme activity is highly increased during infection processes and pathogenesis, development after infection, overview; Uromyces viciae-fabae [Link 2005]
- D-arabitinol + NADP+ -> D-xylulose + NADPH + H+; Gluconobacter oxydans, Gluconobacter oxydans CGMCC 1.110 [Cheng 2005]

Substrates and products:
- substrate specificity for different sugars, overview, no activity with xylitol, L-arabitol, and L-sorbitol; Gluconobacter oxydans, Gluconobacter oxydans CGMCC 1.110 [Cheng 2005]
- the enzyme shows high substrate specificity, the reverse reaction is preferred; Uromyces viciae-fabae [Link 2005]
- D-arabitinol + NADP+ <=> D-ribulose + NADPH + H+; Uromyces viciae-fabae [Link 2005]
- D-arabitinol + NADP+ <=> D-xylulose + NADPH + H+; Uromyces viciae-fabae [Link 2005]
- D-arabitol + NAD+ -> D-xylulose + NADH + H+; Gluconobacter oxydans [Cheng 2009]
- D-arabitol + NADP+ <=> D-xylulose + NADPH + H+; Gluconobacter oxydans [Cheng 2009]
- D-arabitol + NADP+ <=> D-xylulose + NADPH + H+ (preferred substrate for the forward and reverse reaction, respectively); Gluconobacter oxydans, Gluconobacter oxydans CGMCC 1.110 [Cheng 2005]
- D-mannitol + NAD+ -> D-fructose + NADH + H+; Gluconobacter oxydans [Cheng 2009]
- D-mannitol + NADP+ <=> D-fructose + NADPH + H+; Uromyces viciae-fabae [Link 2005]
- D-mannitol + NADP+ <=> D-fructose + NADPH + H+ (preferred substrate for the forward and reverse reaction, respectively); Gluconobacter oxydans, Gluconobacter oxydans CGMCC 1.110 [Cheng 2005]
- D-ribitol + NAD+ -> D-ribulose + NADH + H+; Gluconobacter oxydans [Cheng 2009]
- D-sorbitol + NAD+ -> sorbose + NADH + H+; Gluconobacter oxydans [Cheng 2009]
- D-sorbitol + NADP+ <=> sorbose + NADPH + H+; Gluconobacter oxydans, Gluconobacter oxydans CGMCC 1.110 [Cheng 2005]
- D-xylulose + NAD+ <=> D-arabitol + NADH + H+; Gluconobacter oxydans [Cheng 2009]
- glycerol + NAD+ -> dihydroxyacetone + NADH + H+; Gluconobacter oxydans [Cheng 2009]
- glycerol + NADP+ <=> ? + NADPH + H+; Gluconobacter oxydans [Cheng 2005]
- meso-erythritol + NADP+ <=> L-erythrose + NADPH + H+; Gluconobacter oxydans [Cheng 2005]
- xylitol + NAD+ -> D-xylulose + NADH + H+; Gluconobacter oxydans [Cheng 2009]

Cofactors:
- NADH (NADH is preferred over NADPH); Gluconobacter oxydans [Cheng 2009]
- NADP+ (dependent on); Gluconobacter oxydans [Cheng 2005]
- NADP+ (dependent on, absolutely specific for, forward reaction); Uromyces viciae-fabae [Link 2005]
- NADPH (NADH is preferred over NADPH); Gluconobacter oxydans [Cheng 2009]
- NADPH (dependent on, absolutely specific for, reverse reaction); Uromyces viciae-fabae [Link 2005]

Metals and ions:
- no effect by addition of Mn2+, Ni2+, Mg2+; Gluconobacter oxydans [Cheng 2009]
- Ba2+ (up to 200 mM, 2fold increase in activity); Gluconobacter oxydans [Cheng 2009]
- Ca2+ (up to 200 mM, 2fold increase in activity); Gluconobacter oxydans [Cheng 2009]

Inhibitors (-):
- Cu2+ (10 mM, complete inhibition. Up to 80% renaturation by 100 mM EDTA); Gluconobacter oxydans [Cheng 2009]

KM:
- kinetics; Uromyces viciae-fabae [Link 2005]
- 0.07 mM for NADP+ (pH 9.0, with D-mannitol); Uromyces viciae-fabae [Link 2005]
- 0.08 mM for NADP+ (pH 9.0, with D-arabitinol); Uromyces viciae-fabae [Link 2005]
- 0.16 mM for NADPH (pH 6.0, with D-fructose); Uromyces viciae-fabae [Link 2005]
- 0.2 mM for NADPH (pH 6.0, with D-ribulose); Uromyces viciae-fabae [Link 2005]
- 0.26 mM for NADPH (pH 6.0, with D-xylulose); Uromyces viciae-fabae [Link 2005]
- 12.5 mM for D-arabitol (pH 8.5, 25°C); Gluconobacter oxydans [Cheng 2005]
- 125 mM for D-sorbitol (pH 8.5, 25°C); Gluconobacter oxydans [Cheng 2005]
- 127.3 mM for D-sorbitol (pH 8.5, 25°C); Gluconobacter oxydans [Cheng 2009]
- 133.6 mM for glycerol (pH 8.5, 25°C); Gluconobacter oxydans [Cheng 2009]
- 160 mM for D-fructose (pH 6.0); Uromyces viciae-fabae [Link 2005]
- 18.5 mM for D-mannitol (pH 8.5, 25°C); Gluconobacter oxydans [Cheng 2005]
- 18.5 mM for xylitol (pH 8.5, 25°C); Gluconobacter oxydans [Cheng 2009]
- 242.8 mM for D-ribitol (pH 8.5, 25°C); Gluconobacter oxydans [Cheng 2009]
- 25 mM for D-xylulose (pH 6.0, 25°C); Gluconobacter oxydans [Cheng 2005]
- 266 mM for meso-erythritol (pH 8.5, 25°C); Gluconobacter oxydans [Cheng 2005]
- 384 mM for glycerol (pH 8.5, 25°C); Gluconobacter oxydans [Cheng 2005]
- 4.5 mM for D-arabitol (pH 8.5, 25°C); Gluconobacter oxydans [Cheng 2009]
- 425 mM for D-mannitol (pH 9.0); Uromyces viciae-fabae [Link 2005]
- 47 mM for D-fructose (pH 6.0, 25°C); Gluconobacter oxydans [Cheng 2005]
- 53.9 mM for D-ribulose (pH 6.0); Uromyces viciae-fabae [Link 2005]
- 7.8 mM for D-xylulose (pH 6.0); Uromyces viciae-fabae [Link 2005]
- 78.5 mM for D-mannitol (pH 8.5, 25°C); Gluconobacter oxydans [Cheng 2009]
- 834 mM for D-arabitinol (pH 9.0); Uromyces viciae-fabae [Link 2005]

kcat:
- 1.28 s-1 for meso-erythritol (pH 8.5, 25°C); Gluconobacter oxydans [Cheng 2005]
- 1.33 s-1 for glycerol (pH 8.5, 25°C); Gluconobacter oxydans [Cheng 2005]
- 13.4 s-1 for D-ribitol (pH 8.5, 25°C); Gluconobacter oxydans [Cheng 2009]
- 16.3 s-1 for glycerol (pH 8.5, 25°C); Gluconobacter oxydans [Cheng 2009]
- 177.2 s-1 for xylitol (pH 8.5, 25°C); Gluconobacter oxydans [Cheng 2009]
- 19.7 s-1 for D-sorbitol (pH 8.5, 25°C); Gluconobacter oxydans [Cheng 2009]
- 196 s-1 for D-xylulose (pH 6.0, 25°C); Gluconobacter oxydans [Cheng 2005]
- 2.57 s-1 for D-sorbitol (pH 8.5, 25°C); Gluconobacter oxydans [Cheng 2005]
- 224 s-1 for D-fructose (pH 6.0, 25°C); Gluconobacter oxydans [Cheng 2005]
- 243 s-1 for D-mannitol (pH 8.5, 25°C); Gluconobacter oxydans [Cheng 2005]
- 258 s-1 for D-arabitol (pH 8.5, 25°C); Gluconobacter oxydans [Cheng 2005]
- 35.3 s-1 for D-mannitol (pH 8.5, 25°C); Gluconobacter oxydans [Cheng 2009]
- 876 s-1 for D-arabitol (pH 8.5, 25°C); Gluconobacter oxydans [Cheng 2009]

kcat/KM:
- 0.06 mM-1 s-1 for D-ribitol (pH 8.5, 25°C); Gluconobacter oxydans [Cheng 2009]
- 0.12 mM-1 s-1 for glycerol (pH 8.5, 25°C); Gluconobacter oxydans [Cheng 2009]
- 0.15 mM-1 s-1 for D-sorbitol (pH 8.5, 25°C); Gluconobacter oxydans [Cheng 2009]
- 0.45 mM-1 s-1 for D-mannitol (pH 8.5, 25°C); Gluconobacter oxydans [Cheng 2009]
- 194.7 mM-1 s-1 for D-arabitol (pH 8.5, 25°C); Gluconobacter oxydans [Cheng 2009]
- 9.58 mM-1 s-1 for xylitol (pH 8.5, 25°C); Gluconobacter oxydans [Cheng 2009]

Specific activity:
- 11.4 µmol/min/mg (purified recombinant enzyme, substrate D-xylulose); Gluconobacter oxydans [Cheng 2005]
- 12.6 µmol/min/mg (substrate D-xylitol, pH 8.5, 25°C); Gluconobacter oxydans [Cheng 2009]
- 16.4 µmol/min/mg (substrate D-xylulose, pH 5.5, 25°C); Gluconobacter oxydans [Cheng 2009]
- 2.8 µmol/min/mg (purified recombinant enzyme, substrate glycerol); Gluconobacter oxydans [Cheng 2005]
- 23.5 µmol/min/mg (purified recombinant enzyme, substrate D-mannitol); Gluconobacter oxydans [Cheng 2005]
- 27.6 µmol/min/mg (purified recombinant enzyme, substrate D-arabitol); Gluconobacter oxydans [Cheng 2005]
- 3.2 µmol/min/mg (purified recombinant enzyme, substrate meso-erythritol); Gluconobacter oxydans [Cheng 2005]
- 6.4 µmol/min/mg (purified recombinant enzyme, substrate D-sorbitol); Gluconobacter oxydans [Cheng 2005]
- 68.5 µmol/min/mg (substrate D-arabitol, pH 8.5, 25°C); Gluconobacter oxydans [Cheng 2009]
- 7.9 µmol/min/mg (purified recombinant enzyme, substrate D-fructose); Gluconobacter oxydans [Cheng 2005]

Expression:
- up-regulated (induced by growth on D-arabinitol); Gluconobacter oxydans [Cheng 2009]

Localisation:
- membrane (bound); Gluconobacter oxydans [Cheng 2005]
- soluble; Uromyces viciae-fabae [Link 2005]

Source tissue:
- cultivated on artificial surfaces in in vitro infection structures; Uromyces viciae-fabae [Link 2005]
- culture condition:arabitol-grown cell; Gluconobacter oxydans [Cheng 2005]
- haustorium (exclusively, in the lumen); Uromyces viciae-fabae [Link 2005]

Subunits:
- x * 29000, recombinant enzyme, SDS-PAGE; Gluconobacter oxydans [Cheng 2005]
- dimer (2 * 28500, SDS-PAGE and calculated, recombinant enzyme); Gluconobacter oxydans [Cheng 2009]
- tetramer (4 * 28500, SDS-PAGE and calculated, native enzyme); Gluconobacter oxydans [Cheng 2009]

Molecular weight:
- 140000 Da (gel filtration, native enzyme); Gluconobacter oxydans [Cheng 2009]
- 28500 Da (2 * 28500, SDS-PAGE and calculated, recombinant enzyme); Gluconobacter oxydans [Cheng 2009]
- 28500 Da (4 * 28500, SDS-PAGE and calculated, native enzyme); Gluconobacter oxydans [Cheng 2009]
- 29000 Da (x * 29000, recombinant enzyme, SDS-PAGE); Gluconobacter oxydans [Cheng 2005]
- 70000 Da (gel filtration, recombinant enzyme); Gluconobacter oxydans [Cheng 2009]

pH optimum:
- 6 (assay at, reverse reaction); Uromyces viciae-fabae [Link 2005]
- 6.5 (reverse reaction); Gluconobacter oxydans [Cheng 2005]
- 8.5 (forward reaction); Gluconobacter oxydans [Cheng 2005]
- 9 (assay at, forward reaction); Uromyces viciae-fabae [Link 2005]

pH range:
- 5.5 (ketone reduction); Gluconobacter oxydans [Cheng 2009]
- 8.5 (polyol oxidation); Gluconobacter oxydans [Cheng 2009]

Temperature optimum:
- 25 °C (assay at); Gluconobacter oxydans [Cheng 2005]
- 30 °C; Gluconobacter oxydans [Cheng 2009]

Temperature range:
- 50 °C (2% of maximum activity); Gluconobacter oxydans [Cheng 2009]

pI:
- 5.9 (isoelectric focusing); Gluconobacter oxydans [Cheng 2009]

Storage:
- 4°C, 100 mM Tris/HCl with 2 mM 2-mercaptoethanol, 50 days, 50% oxidative activity; Gluconobacter oxydans [Cheng 2009]
- 4°C, 100 mM Tris/HCl with 2 mM 2-mercaptoethanol, 80 days, 5% oxidative activity; Gluconobacter oxydans [Cheng 2009]
- 4°C, 100 mM Tris/HCl without 2 mM 2-mercaptoethanol, 20 days, complete loss of activity; Gluconobacter oxydans [Cheng 2009]

Cloning:
- expression in Escherichia coli; Gluconobacter oxydans [Cheng 2009]
- gene ARD1, DNA and amino acid sequence determination and analysis, expression in Saccharomyces cerevisiae strain 23344c, overexpression in Escherichia coli strain BL21(DE3) as N-terminally His6-tagged protein; Uromyces viciae-fabae [Link 2005]
- gene ArDH, DNA and amino acid sequence determination and analysis, gene ArDH is part of an operon with several components of a sugar transporter system, subcloning in Escherichia coli strain TG-1, functional expression in Escherichia coli strain BL21(DE3) as His6-tagged enzyme; Gluconobacter oxydans [Cheng 2005]

Purification:
- native enzyme; Gluconobacter oxydans [Cheng 2009]
- recombinant His-tagged enzyme from Escherichia coli by nickel affinity chromatography; Uromyces viciae-fabae [Link 2005]
- recombinant His6-tagged enzyme from Escherichia coli; Gluconobacter oxydans [Cheng 2005]

Renaturation:
- inhibition by Cu2+ can partly be restored by EDTA; Gluconobacter oxydans [Cheng 2009]

Names used:
- the enzyme belongs to the short-chain dehydrogenase family; Gluconobacter oxydans [Cheng 2005]
- ARD1p; Uromyces viciae-fabae [Link 2005]
- ArDH; Gluconobacter oxydans [Cheng 2005]
- D-arabitol dehydrogenase; Gluconobacter oxydans [Cheng 2005]
- D-arabitol dehydrogenase 1; Uromyces viciae-fabae [Link 2005]
- NADP(+)-dependent D-arabitol dehydrogenase; Uromyces viciae-fabae [Link 2005]

References:
[Link 2005] Link, T.; Lohaus, G.; Heiser, I.; Mendgen, K.; Hahn, M.; Voegele, R.T. Characterization of a novel NADP(+)-dependent D-arabitol dehydrogenase from the plant pathogen Uromyces fabae (2005), Biochem. J., 389, 289-295.
[Cheng 2005] Cheng, H.; Jiang, N.; Shen, A.; Feng, Y. Molecular cloning and functional expression of D-arabitol dehydrogenase gene from Gluconobacter oxydans in Escherichia coli (2005), FEMS Microbiol. Lett., 252, 35-42.
[Cheng 2009] Cheng, H.; Li, Z.; Jiang, N.; Deng, Z. Cloning, purification and characterization of an NAD-dependent D-arabitol dehydrogenase from acetic acid bacterium, Acetobacter suboxydans (2009), Protein J., 28, 263-272.